Automatic matches of the figure's words to Homo sapiens gene names (unchecked): TLR4, TLR1, TLR2, CD44, TRAF3, CYLD, TAB2, TAB3, TBK1, IRF3, IRF7, CXCL1, CXCL2, TIRAP, MYD88

Caption: Regulation of Toll-like receptor (TLR) signaling during bacterial lung infections. Negative regulators of TLRs (shown in red in pale green ellipses), IL-1 receptor-associated kinase-M (IRAK-M), suppressor of cytokine signaling 1 (SOCS-1), SOCS-3, cylindromatosis (CYLD), and A20, target different molecules within the TLR signaling pathway to inhibit their expression or activation. Positive regulators (shown in blue in darker green ellipses), triggering receptor expressed on myeloid cell 1 (TREM-1), receptor for advanced glycation end products (RAGE), secretory molecules of bacterial secretion system, amplify the TLR signaling response by activating nuclear factor (NF)-кB and/or mitogen-activated protein kinases (MAPKs). B. pseudomallei = Burkholderia pseudomallei; C. pneumoniae = Chlamydophila pneumoniae; F. tularensis = Francisella tularensis; H. influenzae = Haemophilus influenzae; K. pneumoniae = Klebsiella pneumoniae; L. pneumophila = Legionella pneumophila; P. aeruginosa = Pseudomonas aeruginosa; S. aureus = Staphylococcus aureus; S. pneumoniae = Streptococcus pneumoniae.
Paper: Divergent Functions of Toll-like Receptors during Bacterial Lung Infections. Pankaj Baral, et al. Am J Respir Crit Care Med. 2014 Oct 1;190(7):722-732. PMC4299612, Figure 2
Pathway figure: Regulation of Toll-like receptor (TLR) signaling during bacterial lung infections
